mdtM-yjiN
Escherichia coli K-12 MG1655, RegulonDB 14.5

Location: 4565966-4568519, reverse strand
Promoter sequences: the transcription start is the capital letter

Genes in order:
1. mdtM (b4337): multidrug efflux pump / bile salt:H+ antiporter / Na+:H+ antiporter / K+:H+ antiporter
2. yjiN (b4336): DUF445 domain-containing protein YjiN

Transcription units:
- mdtM, yjiN; activated by SlyA. Weak evidence, PMID 28644990.
